Proteins from known pathways localized to the Trichomonas vaginalis hydrogensome
The Trichomonas vaginalis hydrogenosome proteome is highly reduced relative to mitochondria, yet complex compared with mitosomes. Rachel E. Schneider, et al. Int J Parasitol. ;41(0):1421-1434. PMC4437511, F4

Proteins from known pathways localized to the Trichomonas vaginalis hydrogensome. A) Iron-Sulfur (Fe-S) cluster assembly pathway. Proteins involved in Fe-S cluster assembly were identified in the hydrogenosome proteome (dark grey); some proteins not present in the proteome have been identified in the genome (light grey). B) Proteins involved in oxygen stress response were also identified in the hydrogensome proteome (dark grey). Only one protein, TrxR (light grey), known to be involved in this pathway, was not found in the proteome.

Candidate Homo sapiens genes, from OCR of the figure and alias matching: FXN, ISCU, FES
